Pathway figure: Classes, Therapeutic Applications, and Imaging Modalities of Nanoparticles in Neurotrauma
Paper: Multifunctional Nanoparticles in Traumatic Brain Injury: From Targeted Imaging and Diagnosis to Innovative Therapeutics. Nouran Alwisi, et al. Int J Nanomedicine. 2026;21(NA). PMC13016135, F2

Caption: Classes, Therapeutic Applications, and Imaging Modalities of Nanoparticles in Neurotrauma. This figure provides an overview of the main classes of nanoparticles, categorized as organic (eg, liposomes, dendrimers, protein- and polymer-based, lipid solid nanoparticles, niosomes), inorganic (eg, iron oxide, gold, silver, silica, and zinc oxide nanoparticles), and carbon-based nanoparticles (eg, graphene, fullerenes, and quantum dots). The lower left panel illustrates the therapeutic mechanisms of nanoparticles in TBI, including neuroprotection, regulation of the inflammatory pathway, anti-oxidative action, stem cell homing/regeneration, and inhibition of microglia activation. The right panel depicts neuroimaging modalities where nanoparticles serve as contrast agents or probes, including MRI, PET, SPECT, CT, fluorescence/optical imaging, and multimodal imaging approaches. These advances highlight the versatile role of nanoparticles in both therapy and diagnosis of brain injury and neurological disorders
